MNXR157455: Ferredoxin/NADP+ reductase

Reaction: 80 a reduced ferredoxin [iron-sulfur] cluster + 41 H(+) + 39 NADP(+) + O2 = 80 an oxidized ferredoxin [iron-sulfur] cluster + H2O2 + 39 NADPH
Mass and charge balanced.
Compounds:
- a reduced ferredoxin [iron-sulfur] cluster (MNXM169; metacycM:Reduced-ferredoxins), Fe2S2*8, charge 1, SMILES [*][*][Fe+2]1([*][*])[S-2][Fe+3]([*][*])([*][*])[S-2]1
- H(+) (MNXM1; mnx:PROTON), H, charge 1, SMILES [H+]
- NADP(+) (MNXM5; chebi:58349), C21H25N7O17P3, charge -3, SMILES NC(=O)C1=CC=C[N+]([C@@H]2O[C@H](COP(=O)([O-])OP(=O)([O-])OC[C@H]3O[C@@H](N4C=NC5=C4N=CN=C5N)[C@H](OP(=O)([O-])[O-])[C@@H]3O)[C@@H](O)[C@H]2O)=C1
- O2 (MNXM735438; chebi:15379), O2, charge 0, SMILES O=O
- an oxidized ferredoxin [iron-sulfur] cluster (MNXM178; metacycM:Oxidized-ferredoxins), Fe2S2*8, charge 2, SMILES [*][*][Fe+3]1([*][*])[S-2][Fe+3]([*][*])([*][*])[S-2]1
- H2O2 (MNXM732620; chebi:16240), H2O2, charge 0, SMILES [H]OO[H]
- NADPH (MNXM738702; chebi:57783), C21H26N7O17P3, charge -4, SMILES NC(=O)C1=CN([C@@H]2O[C@H](COP(=O)([O-])OP(=O)([O-])OC[C@H]3O[C@@H](N4C=NC5=C4N=CN=C5N)[C@H](OP(=O)([O-])[O-])[C@@H]3O)[C@@H](O)[C@H]2O)C=CC1

The same reaction in each source database:
- BiGG FNOR_h (Ferredoxin/NADP+ reductase): 2 Oxidized ferredoxin + 0.025 Hydrogen peroxide + 0.975 Nicotinamide adenine dinucleotide phosphate - reduced = 2 Reduced ferredoxin + 1.025 H+ + 0.975 Nicotinamide adenine dinucleotide phosphate + 0.025 O2 O2
